Automatic matches of the figure's words to Drosophila melanogaster gene names (unchecked): Sos, ras, Raf

Caption: FGF receptors signal through the evolutionarily conserved SHP2/RAS/ERK pathway to mediate biological responses. FGF receptor activation induces FRS2(SNT) tyrosine phosphorylation (black circles), which in turn induces recruitment of Grb2/SOS and SHP2. These initial events promote the sustained activation of RAS and the ERK kinase cascade leading to changes in gene transcription (–, –, ). Drosophila does not have FRS2(SNT) proteins, but may use a different protein, DOF, as the transducer from receptor to RAS/ERK activation (, ). Activation of phosphatidylinositol-3´ kinase, STAT-1, and Src tyrosine kinase by FGF receptors also contribute to certain FGF-induced biological responses (–).
Paper: Signaling By Fibroblast Growth Factors: The Inside Story. Mitchell Goldfarb. Sci STKE. ;2001(106):pe37-pe37. PMC3208904, F1
Pathway figure: FGF receptors signal through the evolutionarily conserved SHP2/RAS/ERK pathway to mediate biological responses
